Ca2+signaling pathway of alternative splicing regulated by mechanical stress
Mechano-Regulation of Alternative Splicing. Huan Liu, et al. Curr Genomics. 2013 Mar;14(1):49-55. PMC3580779, F2

Ca2+signaling pathway of alternative splicing regulated by mechanical stress. In response to mechanical stimulation, Ca2+ influx is induced by both Gd3+-sensitive cation channel and L-type Ca2+ channel. Phosphorylation path is activated by Ca2+ entried through Gd3+- sensitive cation channel (see Fig. ), then regulates the expression of different splicing isoforms. Furthermore, the increase of intracellular Ca2+ by mechanical stress makes effect on splicing factors, then changes different splicing variants expression.
